MNXR173253: Acetyl-CoA:N-acetylneuraminate 9-O-acetyltransferase

Reaction: acetyl-CoA (MNXM1104266) + N-acetyl-beta-neuraminate (MNXM1106047) = N-acetyl-9-O-acetylneuraminate (MNXM1364460) + CoA (MNXM727276)
Mass and charge balanced.
EC numbers: 2.3.1.45 (N-acetylneuraminate 9-O-acetyltransferase)

The same reaction in each source database:
- ModelSEED rxn15263 (Acetyl-CoA:N-acetylneuraminate 9-O-acetyltransferase; R01808): Acetyl-CoA + N-Acetyl-beta-neuraminate = CoA + N-Acetyl-9-O-acetylneuraminate
